Organism: Drosophila melanogaster

Receptors in cell-cell communication lists:
1. [this ligand] (Fasciclin-3): listed by FlyPhoneDB2; other; high rank; annotation

Ligand: Fas3
Protein name: Fasciclin-3